SynGO synapse annotation of Myo5a
Organism: Mus musculus
Type: Gene Ontology causal activity model
Rationale: Fig.1: "Absence of the delayed mGluR1-dependent Ca2+ transient in dl20J/dl20J PN spines and hypothetical models for how myosin-Va might function to localize the ER Ca2+ store to spines" Fig.2: "The translocation of ER into spines is disrupted in dl20J/dl20J PNs" Fig.3: "mGFP-myosin-Va expressed in dl20J/dl20J PNs rescues ER targeting and accumulates at the tip of the spine ER" Fig.4: "Myosin-Va is present at the leading tip of the ER tubule as the organelle translocates into a spine" Final implementation: 'establishment of endoplasmic reticulum localization to postsynapse (GO:0099089)' part_of 'regulation of postsynaptic cytosolic calcium levels (GO:0099566)'. Experimental description: - "Parasagittal slices (250 μm thick) were cut from the cerebellar vermis of dv/dl20J or dl20J/dl20J mice at ...." - Overexpressed protien is of mouse species: ". Plasmids pL7-mGFP-myosin-Va and pL7-mCherry-Myosin-Va correspond to pL7-mGFP and pL7-mCherry, respectively, which contain (in frame and downstream of mGFP or mCherry) the cDNA encoding the full-length, WT, brain-spliced isoform43 of mouse myosin-Va"
Gene products: Myo5a

Annotated activities:
1. activity of Myo5a [cell-based assay, confocal microscopy, over expression analysis: PMID 21151132]
   occurs in: smooth endoplasmic reticulum (part of postsynapse) [PMID 21151132]
2. activity of Myo5a [cell-based assay, confocal microscopy, over expression analysis: PMID 21151132]
   occurs in: smooth endoplasmic reticulum (part of postsynapse (part of glutamatergic synapse (part of cerebellum))) [PMID 21151132]